Cntnap2-Kcna2 complex
Rattus norvegicus, CORUM

Caspr2, a new member of the neurexin superfamily, is localized at the juxtaparanodes of myelinated axons and specifically associates with Kv1.1, Kv1.2, and their Kvb2 subunit. Since Caspr2/Cntnap2 from rat was not available in the UniProt database at the time of annotation, the orthologous protein from mouse was used.

Synonyms: Caspr2-Kv1.2 complex
Functions: juxtaparanode region of axon
Cell line: rat brain; optic nerve
Purification: coimmunoprecipitation
Reference: PMID 10624965

Subunits (2):
- Cntnap2 (contactin associated protein 2): Contactin-associated protein-like 2
- Kcna2 (potassium voltage-gated channel subfamily A member 2): Potassium voltage-gated channel subfamily A member 2
